Organism: Homo sapiens
Source: HPA subcellular, main location

Members (312):
ABCA4, ABCA9, ADAMTS9, AGPAT1, AGR2, AGR3, ALG1, ALG10, ALG10B, ALG12, ALG1L2, ALG6, ALG9, ANKRD16, ARID5B, ARL6IP1, ARL6IP5, ARLN, ASPH, ASTE1, ATL2, ATL3, ATP2A1, AVL9, BCAP31, BNIP1, C11orf16, C16orf95, C22orf39, C2orf76, CACNA1A, CALR, CALU, CANX, CCDC22, CCDC47, CCR10, CD1D, CDS2, CERS1, CES1, CHKA, CHRNB4, CISD2, CKAP4, CLCC1, CLEC3A, CLGN, CLN6, CLPTM1
CLPTM1L, CLUL1, COL10A1, COL11A1, COL15A1, COL1A1, COL1A2, COL3A1, COL4A6, COL6A3, COL7A1, COPB2, CPB1, CPVL, CSGALNACT2, CYB5B, CYB5R3, CYFIP2, CYP2S1, CYP51A1, DDOST, DDRGK1, DERL1, DERL2, DGAT1, DHCR7, DIP2B, DLGAP3, DNAJB11, DNAJC1, DNAJC3, DUSP9, EBPL, EDEM1, EDEM3, EIF2B4, EIF2S2, ELAPOR2, ELOVL1, ELOVL5, EMC8, ERLIN1, ERLIN2, ESYT1, FADS2, FAM234B, FBLN1, FDFT1, FGA, FGB
FGFR3, FGG, FKBP7, FLT3, FNDC3B, FXYD5, FZD8, G6PC3, GANAB, GCG, GDAP1L1, GDAP2, GGNBP2, GIMAP1, GNPTG, GPANK1, GPR89A, GPR89B, GRIN2A, GXYLT1, HACD3, HACE1, HDLBP, HM13, HRC, HSD17B2, HSP90B1, IER3IP1, IGFBP2, IGLL1, IKBIP, IL18BP, INF2, ITGA1, ITGA10, JSRP1, KCNQ1, KCNQ2, KCTD20, KDELR3, KTN1, LAMA3, LCLAT1, LCN2, LIPM, LNPK, LOX, LOXL1, LPCAT1, LPCAT2
LRPAP1, LRRC59, LRRN2, MANF, MARCHF2, MARCHF6, MESD, MFAP4, MIA2, MMRN1, MOGS, MOK, MOSPD2, MPDU1, MRAP, MSMO1, MTDH, MXRA7, MYLK2, NAT8, NAT8B, NCEH1, NECAP2, NINJ2, NOMO1, NOTUM, NSDHL, OGN, OMD, ORMDL1, ORMDL2, ORMDL3, OS9, P2RX1, P4HA1, P4HB, PCNX2, PDE3B, PDIA3, PDIA4, PDIA5, PDIA6, PEDS1, PFKM, PGAP4, PGRMC1, PID1, PMEL, POGLUT1, PPIB
PRAF2, PRDX4, PREB, PRELP, PREX2, PRKCSH, PRR11, PTDSS1, PTGES, PTGIS, PTN, PTPN1, PTPN5, PTPRN, QTRT2, RAB42, RABL3, RASGRF2, RCN1, RCN2, RCN3, REEP2, REEP4, REEP5, REEP6, RETNLB, RETREG1, RHAG, RHBDD1, RNF5, RPL41, RPN1, RPN2, RPS13, RRBP1, RTBDN, RTN1, RTN3, RTN4, SAR1A, SAR1B, SARAF, SCARA3, SCD, SEC61A1, SEC61B, SEC62, SEC63, SELENOS, SERP1
SERP2, SERPINB7, SERPINH1, SGPL1, SLC16A14, SLC17A8, SLC35B1, SLC39A7, SLC39A9, SLMAP, SMAP, SMPD3, SNX11, SOAT1, SOCS2, SPTLC1, SSR1, SSR4, ST8SIA6, STBD1, STC2, STIM1, STT3B, TAP2, TECR, TEX264, TLR6, TM7SF2, TMCC3, TMCO1, TMCO4, TMEM185A, TMEM185B, TMEM205, TMEM230, TMEM259, TMEM45A, TMEM97, TMX1, TOR1AIP2, TRAK1, TRAPPC6B, TSBP1, TTC39B, TXNDC5, UBXN4, UBXN8, UCKL1, UFL1, VAPA
VAPB, VIP, VKORC1, VKORC1L1, VMP1, VRK2, VSTM5, WDR83OS, ZFYVE1, ZNF501, ZNF804A, ZSCAN21

Category: Endoplasmic reticulum